Type: peptide

Targets:
- AXL receptor tyrosine kinase [AXL] (non-selective; human; PMID 8939948)
- MER proto-oncogene, tyrosine kinase [MERTK] (non-selective; human; PMID 8939948)
- TYRO3 protein tyrosine kinase [TYRO3] (non-selective; human; PMID 8939948)

Ligand: growth arrest specific protein 6